Organism: Cyanothece sp. (strain PCC 7425 / ATCC 29141)

Sub-pathway: L-glutamate 5-semialdehyde from L-glutamate
Step 1 of 2: Glutamate 5-kinase, gene proB (Cyan7425_1670), UniProt B8HQP9, EC 2.7.2.11
  L-glutamate + ATP = L-glutamyl 5-phosphate + ADP [RHEA:14877]
  Location: Cytoplasm
  Evidence for the pathway: by sequence model
Step 2 of 2: Gamma-glutamyl phosphate reductase, gene proA (Cyan7425_4304), UniProt B8HYG3, EC 1.2.1.41
  L-glutamate 5-semialdehyde + phosphate + NADP(+) = L-glutamyl 5-phosphate + NADPH + H(+) [RHEA:19541]
  Location: Cytoplasm
  Evidence for the pathway: by sequence model

Pathway: L-proline biosynthesis (amino-acid biosynthesis) in Cyanothece sp. (strain PCC 7425 / ATCC 29141).
